Sestrin2 protects against lethal sepsis by suppressing the pyroptosis of dendritic cells
Sestrin2 protects against lethal sepsis by suppressing the pyroptosis of dendritic cells. Li-xue Wang, et al. Cell Mol Life Sci. 2021;78(24):8209-8227. PMC8629895, F9

Basic schematic of the mechanism by which SESN2 inhibits pyroptosis and prolongs NLRP3 inflammasome activation by preserving ERS homeostasis. In splenic DCs, SESN2 expression was enhanced after CLP or stimulation with LPS via the PERK–ATF4–CHOP pathway. Sepsis per se induced severe latent ERS, and hyperactivation of ATF4 resulted in obvious elevation of CHOP expression, which might act as a potentiating step. Furthermore, CHOP activated the NLRP3 inflammasome and promoted the activation of pro-CASP-1 to CASP-1. Upon activation, CASP-1 cleaved the N-terminal fragment of GSDMD, and then GSDMD-N oligomerized in the plasma membrane and formed pores, resulting in the release of cellular contents and pyroptosis. Moreover, CASP-1 activation led to the maturation of IL-1β and IL-18 and the release of cytokines (IL-6, HMGB1, TNF-α, etc.), thereby contributing to the inflammatory response, immune dysfunction, and even cell death. Upregulation of SESN2 might reduce protein translation, and attenuate ERS, and subsequently suppress NLRP3 inflammasome activation through the PERK–ATF4–CHOP pathway, controlling the excessive inflammatory response and pyroptosis secondary to septic challenge

Automatic matches of the figure's words to Homo sapiens gene names (unchecked): EIF2A, ATF4, SESN2, NLRP3, GSDMD, IL1B
Automatic matches of the figure's words to Mus musculus gene names (unchecked): Eif2a, Atf4, Sesn2, Nlrp3, Gsdmd
